# Congenital aural atresia
KEGG disease H02115
Category: Congenital malformation

Congenital aural atresia (CAA) is an autosomal dominant defect that is characterized by hypoplasia of the external auditory canal, often in association with dysmorphic features of auricle, middle ear, and, occasionally, the inner ear structures. Recently, heterozygous mutations in TSHZ1 were described to cause CAA in human. TSHZ1 has been shown to be important for murine middle-ear development.

Genes:
  TSHZ1 (teashirt zinc finger homeobox 1)

Classification:
  Human diseases in ICD-11 classification > 20 Developmental anomalies > Structural developmental anomalies primarily affecting one body system > Structural developmental anomalies of the ear > LA22  Structural developmental anomalies of ear causing hearing impairment

Cross-references:
  ICD-11: LA22.2
  MeSH: C564321
  OMIM: 607842

References:
  Schuknecht HF. Congenital aural atresia. Laryngoscope 99:908-17 (1989) PMID:2770382
  Feenstra I et al. Disruption of teashirt zinc finger homeobox 1 is associated with congenital aural atresia in humans. Am J Hum Genet 89:813-9 (2011) doi:10.1016/j.ajhg.2011.11.008
